The Putative Na-independent Organic Solute Carrier Protein (OSCP1) Family (TC 9.B.68)
============================================================

Transporter Classification Database family. Class 9: Incompletely Characterized Transport Systems; subclass 9.B: Putative transport proteins. 1 transport systems.

9.B.68.1.1  The putative Na+-independent organic solute transporter (takes up or stimulates uptake of p-amino hippurate (PAH) (Km = 35.0 µM), tetraethylammonium (Km = 62 µM) and other organic solutes in frog oocytes). The protein exhibits one N-terminal TMS but is otherwise hydrophilic (Kobayashi et al., 2005).
Example: OSCP1 of human placenta (379 aas; Q8WVF1) [Animals]
Substrates: tetraethylammonium, p-aminohippuric acid
Protein: OSCP1 (Q8WVF1) - Protein OSCP1 - Homo sapiens (Human) - Basal cell membrane
OMIM: 608854
PMIDs: 12819961, 16006562, 14702039, 16710414, 15489334
Pfam: PF10188